Organism: Homo sapiens
Source: DisGeNet, disease

Members (4):
1. BRAF, FGFR3, STK10, STK11

Category: Nongerminomatous Germ Cell Tumor